# Neohesperidin
KEGG compound C09806
Also called: Hesperetin 7-O-neohesperidoside

Properties:
  Formula: C28H34O15
  Exact mass: 610.1898
  Mol weight: 610.56

Reactions:
  Hesperetin 7-O-glucoside + UDP-L-rhamnose <=> Neohesperidin + UDP (R08022, EC 2.4.1.236)

Pathways:
  Flavonoid biosynthesis (map00941)

Classification:
  Lipids > PK  Polyketides > PK12 Flavonoids > PK1214 Flavanones
  Phytochemical compounds > Flavonoids > Flavonoids > Flavanones
  Glycosides > O-glycosides > Flavonoid glycosides > Flavanones
  Dietary phytochemicals [br08012.html] > Flavonoids

Cross-references:
  CAS: 13241-33-3
  PubChem: 11994
  ChEBI: 59016
  LIPIDMAPS: LMPK12140452
  KNApSAcK: C00000987
  J-GLOBAL: J15.272B
